Reaction: 4alpha-methylzymosterol (MNXM1104216) + 2 H(+) (MNXM1) + 3 O2 (MNXM735438) + 3 NADPH (MNXM738702) = 3 NADP(+) (MNXM5) + 4alpha-carboxyzymosterol (MNXM739474) + 4 H2O (WATER)
Mass and charge balanced.

The same reaction in each source database:
- ModelSEED: 3 NADPH + 3 O2 + 2 H+ + 4-methylzymosterol = 4 H2O + 3 NADP + 4alpha-carboxy-5alpha-cholesta-8,24-dien-3beta-ol

Names: 4-methylsterol monooxygenase; RXN-13709.c.araexp.NADP_NADPH
EC numbers: 1.14.13.72 (Transferred entry: 1.14.18.9)
Source identifiers: ModelSEED rxn37749
MetaNetX MNXR182454
